# PER2
Type: protein
Organism: Homo sapiens
Identifier: O15055
Protein name: Period circadian protein homolog 2

Targets:
PER2 up-regulates Apoptosis (phenotype) (indirect). PMID 22260161
PER2 down-regulates Proliferation (phenotype) (indirect). PMID 22260161
PER2 down-regulates the activity of BMAL1/NPAS2 (complex) by binding. PMID 20817722
PER2 down-regulates the activity of CLOCK/BMAL1 (complex) by binding. PMID 20817722
PER2 down-regulates the activity of POU2F1 by binding. PMID 23836662
PER2 represses the expression of SNAI2 by transcriptional regulation (indirect). PMID 23836662
PER2 represses the expression of TWIST1 by transcriptional regulation (indirect). PMID 23836662